Automatic matches of the figure's words to Homo sapiens gene names (unchecked): STAT3, MTOR, SHE

Caption: The STAT3 signaling pathway and its regulation by bioactive peptides. STAT3 can be activated via the JAK/STAT pathway, Ras/MAPK pathway and the nonreceptor tyrosine kinase pathway. Tyr705, Cys259 and Ser727 serve as inhibitors of the STAT3 pathway. Moreover, bioactive peptides, including the STAT3 peptide adaptor, JAK inhibitor, or IL-6R/gp130 compound inhibitor, can regulate the STAT3 signaling pathway.
Paper: Advances in the Regulatory Effects of Bioactive Peptides on Metabolic Signaling Pathways in Tumor Cells. Hongwei Cui, et al. J Cancer. 2019;10(11):2425-2433. PMC6584345, Figure 3
Pathway figure: STAT3 signaling pathway and its regulation by bioactive peptides
